Adenosylcobalamin biosynthesis in Acidovorax sp. (strain JS42)

Class: Cofactor biosynthesis

Member: Cobyric acid synthase, gene cobQ (Ajs_3178), UniProt A1WAM6
  Function: Catalyzes amidations at positions B, D, E, and G on adenosylcobyrinic A,C-diamide. NH(2) groups are provided by glutamine, and one molecule of ATP is hydrogenolyzed for each amidation.
  Evidence for the pathway: by sequence model
